Pathway: 4-amino-4-deoxy-beta-L-arabinose-lipid A biosynthesis
Organism: Escherichia coli (strain SE11)

Class: Lipopolysaccharide metabolism

Member: Undecaprenyl phosphate-alpha-4-amino-4-deoxy-L-arabinose arabinosyl transferase, gene arnT (ECSE_2516), UniProt B6I7K0, EC 2.4.2.43
  4-amino-4-deoxy-alpha-L-arabinopyranosyl di-trans,octa-cis-undecaprenyl phosphate + lipid IVA = lipid IIA + di-trans,octa-cis-undecaprenyl phosphate.
  Location: Cell inner membrane; Multi-pass membrane protein
  Function: Catalyzes the transfer of the L-Ara4N moiety of the glycolipid undecaprenyl phosphate-alpha-L-Ara4N to lipid A. The modified arabinose is attached to lipid A and is required for resistance to polymyxin and cationic antimicrobial peptides.
  Evidence for the pathway: by sequence model
